Pathway figure: Cellular response to T–R conflicts
Paper: Transcription-mediated replication hindrance: a major driver of genome instability. Belén Gómez-González, et al. Genes Dev. 2019 Aug 1;33(15-16):1008-1026. PMC6672053, Figure 4
Text mining of the figure suggests these Homo sapiens genes: ATR, FANCD2, FANCM, BRCA2, BRCA1

Caption: Cellular response to T–R conflicts. (A) The fate of a replication fork facing a transcription-induced obstacle would likely depend on the nature of the block, whether affecting only one or both replicating strands. (B) Possible outcomes after T–R conflicts. Repriming ahead of the fork can directly solve encounters of the lagging strand with obstacles, such as DNA–RNA hybrids. In contrast, blocks in unwinding, such as those caused by head-on T–R conflicts might induce fork reversal. Fork arrest, possibly involving some uncoupling and long ssDNA accumulation, triggers the activation of the checkpoint, which is responsible for maintaining the stability of forks, thus preventing irreversible collapse. Replication-associated repair functions, such as FACT, BRCA1, BRCA2, and FA repair pathway, are required for proper fork progression through T–R conflicts such as R loops, likely with the help of specialized helicases.
